# C1c-C1c:*-*:C6a+N1a+R-C6a+N1a+R
KEGG reaction class RC00480 (atom-type changes at the reaction centre, the different atoms and the matched atoms)

Substrate-product pairs
* L-Amino acid / D-Amino acid

Reactions
* L-Amino acid <=> D-Amino acid (R01265)
